Curated chemical-gene interactions, Comparative Toxicogenomics Database
Organism: organism not stated

Interactions in context:
- [[the compound binds to and results in decreased activity of TACR2 protein] co-treated with [Amino Acids, Peptides, and Proteins binds to and results in decreased activity of TACR1 protein]] results in decreased susceptibility to Paclitaxel (PMID 21233199)
- the compound binds to and results in decreased activity of TACR2 protein (PMID 21233199)

Compound: GR 159897 (MeSH C092990)
